MNXR175163: xenobiotic-transporting ATPase

Reaction: cefalotin(1-) (MNXM16613) [side 1] + H(+) (MNXM1) [side 2] + ADP (MNXM40333) [side 2] + phosphate (MNXM9) [side 2] = cefalotin(1-) (MNXM16613) [side 2] + ATP (MNXM3) [side 2] + H2O (WATER) [side 2]
Mass and charge balanced. Transport between compartments.
EC numbers: 3.6.3.44 (Transferred entry: 7.6.2.2)

The same reaction in each source database:
- ModelSEED rxn18861 (xenobiotic-transporting ATPase; 3.6.3.44-RXN.ce.metaexp.CPD-9229_CPD-9229; ATP phosphohydrolase (steroid-exporting); ATP phosphohydrolase (xenobiotic-exporting); MDR protein; P-glycoprotein; PDR protein; multidrug-resistance protein; pleiotropic-drug-resistance protein; steroid-transporting ATPase): H2O [inside] + ATP [inside] + Cefalotin [inside] = ADP [inside] + Phosphate [inside] + H+ [inside] + Cefalotin [outside]
